MNXR130055: lactoylglutathione lyase

Reaction: (R)-S-Lactoyltrypanothione (MNXM163995) = Trypanothione-methylglyoxal hemithioacetal (MNXM169345)
Not balanced or not checked.
Compounds:
- (R)-S-Lactoyltrypanothione (MNXM163995; sabiorkM:25431)
- Trypanothione-methylglyoxal hemithioacetal (MNXM169345; sabiorkM:25824)
EC numbers: 4.4.1.5 (lactoylglutathione lyase)

The same reaction in each source database:
- SABIO-RK 10802: Trypanothione-methylglyoxal hemithioacetal = (R)-S-Lactoyltrypanothione
